Thiamin triphosphate
KEGG compound C03028
Also called: Thiamine triphosphate

[Properties]
  Formula: C12H20N4O10P3S
  Exact mass: 505.0113
  Mol weight: 505.30

[Reactions]
  ATP + Thiamin diphosphate <=> ADP + Thiamin triphosphate (R00616, EC 2.7.4.15)
  Thiamin triphosphate + H2O <=> Thiamin diphosphate + Orthophosphate (R00618, EC 3.6.1.28)
  Thiamin diphosphate + ADP <=> Thiamin triphosphate + AMP (R11319, EC 2.7.4.3)

[Pathways]
  Thiamine metabolism (map00730)
  Metabolic pathways (map01100)

[Cross-references]
  CAS: 15666-52-1 3475-65-8
  PubChem: 5933
  ChEBI: 9534
  PDB-CCD: V4E[PDBj]
  J-GLOBAL: J791.117C
